MNXR167454: reaction in the MetaNetX namespace

Reaction: 1,2,3-tri-(9Z-octadecenoyl)-glycerol (MNXM1107758) + H2O (WATER) = 1,3-di-(9Z-octadecenoyl)-glycerol (MNXM124515) + (9Z)-octadecenoate (MNXM1364393) + H(+) (MNXM1)
Mass and charge balanced.

The same reaction in each source database:
- Rhea 38387: 1,2,3-tri-(9Z-octadecenoyl)-glycerol + H2O = 1,3-di-(9Z-octadecenoyl)-glycerol + (9Z)-octadecenoate + H(+)
